Caption: Schematic diagram of the neural pathways regulating voluntary and involuntary breathing. The illustration depicts a dual-pathway model for respiratory control. (1) Voluntary Pathway: Descending inputs from the primary motor cortex (M1) and supplementary motor area (SMA) project directly to cervical spinal motoneurons to drive respiratory muscles. Emotional states, processed by the dorsolateral prefrontal cortex (DLPFC), influence brainstem respiratory centers via limbic structures such as the amygdala and hypothalamus, leading to increased or irregular breathing. (2) Involuntary (Automatic) Pathway: The core pontomedullary rhythmogenic circuit, comprising the pontine respiratory group (PRG), ventral respiratory group (VRG), and dorsal respiratory group (DRG), generates and coordinates the respiratory rhythm. This circuit integrates feedback from chemoreceptor pathways (sensing blood O₂, CO₂, and pH levels) and mechanoreceptor pathways to drive the diaphragm and intercostal muscle. (3) Spinal Motor Output: The spinal motoneuron pool integrates supraspinal commands and transmits rhythmic output to the diaphragm via the phrenic nerve and to intercostal muscles via intercostal nerves. (4) Coordination Mechanism: Voluntary and involuntary pathways interact within the pontomedullary network. For instance, activation of dorsal anterior cingulate cortex (dACC) neurons recruits GABAergic inhibitory neurons in the pontine reticular nucleus (PnC), which subsequently suppress inspiratory activity in the ventrolateral medulla (VLM). This neural circuit results in prolonged expiration, reduced respiratory frequency, and concomitant alleviation of anxiety. Created in BioRender. XU, R. (2025) https://BioRender.com/ieox1xv
Paper: Feasibility of transcranial magnetic stimulation adjuvant therapy for chronic respiratory diseases: a narrative review. Rui Xu, et al. Front Rehabil Sci. 2026 Apr 29;7(NA). PMC13168050, F1
Pathway figure: Neural pathways regulating voluntary and involuntary breathing
